Pathway: peptidoglycan biosynthesis
Organism: Listeria monocytogenes serotype 4a (strain HCC23)

Class: Cell wall biogenesis

Member: UDP-N-acetylenolpyruvoylglucosamine reductase, gene murB (LMHCC_1148), UniProt B8DE89, EC 1.3.1.98
  UDP-N-acetyl-alpha-D-muramate + NADP(+) = UDP-N-acetyl-3-O-(1-carboxyvinyl)-alpha-D-glucosamine + NADPH + H(+) [RHEA:12248]
  Cofactors: FAD
  Location: Cytoplasm
  Function: Cell wall formation.
  Evidence for the pathway: by sequence model
Member: UDP-N-acetylmuramate--L-alanine ligase, gene murC (LMHCC_0958), UniProt B8DHD7, EC 6.3.2.8
  UDP-N-acetyl-alpha-D-muramate + L-alanine + ATP = UDP-N-acetyl-alpha-D-muramoyl-L-alanine + ADP + phosphate + H(+) [RHEA:23372]
  Location: Cytoplasm
  Function: Cell wall formation.
  Evidence for the pathway: by sequence model
Member: UDP-N-acetylglucosamine--N-acetylmuramyl-(pentapeptide) pyrophosphoryl-undecaprenol N-acetylglucosamine transferase, gene murG (LMHCC_0527), UniProt B8DBP8, EC 2.4.1.227
  di-trans,octa-cis-undecaprenyl diphospho-N-acetyl-alpha-D-muramoyl-L-alanyl-D-glutamyl-meso-2,6-diaminopimeloyl-D-alanyl-D-alanine + UDP-N-acetyl-alpha-D-glucosamine = di-trans,octa-cis-undecaprenyl diphospho-[N-acetyl-alpha-D-glucosaminyl-(1->4)]-N-acetyl-alpha-D-muramoyl-L-alanyl-D-glutamyl-meso-2,6-diaminopimeloyl-D-alanyl-D-alanine + UDP + H(+) [RHEA:31227]
  Location: Cell membrane; Peripheral membrane protein; Cytoplasmic side
  Function: Cell wall formation. Catalyzes the transfer of a GlcNAc subunit on undecaprenyl-pyrophosphoryl-MurNAc-pentapeptide (lipid intermediate I) to form undecaprenyl-pyrophosphoryl-MurNAc-(pentapeptide)GlcNAc (lipid intermediate II).
  Evidence for the pathway: by sequence model
Member: Glutamate racemase, gene murI (LMHCC_1416), UniProt B8DHZ5, EC 5.1.1.3
  L-glutamate = D-glutamate [RHEA:12813]
  Function: Provides the (R)-glutamate required for cell wall biosynthesis.
  Evidence for the pathway: by sequence model
